NtrC regulon
Ralstonia solanacearum GMI1000, RegPrecise 3

Biological process: Nitrogen assimilation
Effector: Phosphorylated NtrB, signal histidine kinase
Regulator family: Fis
Regulator locus tag: RSc1261
Regulog: NtrC - Ralstonia
Regulator type: Transcription factor
Regulation mode: activator (repressor)
Size: 14 genes in 3 operons
Method: comparative genomics reconstruction; positions are relative to the first gene's start codon

Regulated operons:
Operon narK-nasD-nasE-nasB-nasA
  Site: TGCACCGAAACCGTGCA at -258 (score 4.8)
  narK (RS03167): Nitrate/nitrite antiporter
  nasD (RSp1222): Nitrite reductase, large subunit (EC 1.7.1.4)
  nasE (RSp1221): Nitrite reductase, small subunit (EC 1.7.1.4)
  nasB (RS03164): Assimilatory nitrate reductase, small subunit (EC:1.7.99.4)
  nasA (RSp1219): Assimilatory nitrate reductase, large subunit (EC:1.7.99.4)
Operon glnA-ntrZ-ntrB-ntrC
  Site: CGCACTATGATGGTGCG at -334 (score 5.1)
  glnA (RSc1258): Glutamine synthetase type I (EC 6.3.1.2)
  ntrZ (RS02776): Conserved hypothetical signal peptide protein
  ntrB (RSc1260): Nitrogen regulation protein NR(II) (EC 2.7.3.-)
  ntrC (RSc1261): Nitrogen regulation protein NR(I), Fis family
Operon dppA-dppB-dppC-dppD-dppF
  Site: TGCACCAATTTGTGGCG at -193 (score 4.6)
  dppA (RSc2870): Dipeptide ABC transporter, substrate-binding component
  dppB (RSc2869): Dipeptide ABC transporter, permease component 1
  dppC (RSc2868): Dipeptide ABC transporter, permease component 2
  dppD (RSc2867): Dipeptide ABC transporter, ATP-binding component 1
  dppF (RSc2866): Dipeptide ABC transporter, ATP-binding component 2
